Organism: Leuconostoc mesenteroides subsp. mesenteroides (strain ATCC 8293 / DSM 20343 / BCRC 11652 / CCM 1803 / JCM 6124 / NCDO 523 / NBRC 100496 / NCIMB 8023 / NCTC 12954 / NRRL B-1118 / 37Y)

Member: 2-succinyl-5-enolpyruvyl-6-hydroxy-3-cyclohexene-1-carboxylate synthase, gene menD (LEUM_0752), UniProt Q03Y61, EC 2.2.1.9
  isochorismate + 2-oxoglutarate + H(+) = 5-enolpyruvoyl-6-hydroxy-2-succinyl-cyclohex-3-ene-1-carboxylate + CO2 [RHEA:25593]
  Cofactors: Mg(2+), Mn(2+), thiamine diphosphate
  Evidence for the pathway: by sequence model

Pathway: menaquinone biosynthesis (quinol/quinone metabolism) in Leuconostoc mesenteroides subsp. mesenteroides (strain ATCC 8293 / DSM 20343 / BCRC 11652 / CCM 1803 / JCM 6124 / NCDO 523 / NBRC 100496 / NCIMB 8023 / NCTC 12954 / NRRL B-1118 / 37Y).
